Map: Autophagy
KEGG network variation map nt06532, Homo sapiens
Category: Pathway view; Cellular processes

## Members
  Autophagy-vesicle nucleation/elongation/maturation, mTORC1-PI3KC3-C1 (N00155): mTORC1 -> ULK1_complex -> PI3KC3-C1
  KSHV vBCL2 to autophagy-vesicle nucleation (N00177): vBCL2 -| (BECN1+PIK3C3+ATG14)
  Regulation of autophagy-vesicle nucleation/elongation/maturation, ATXN3 (N01717): ATXN3 -> BECN1
  Autophagy-vesicle nucleation/elongation/maturation, PI3P synthesis by PI3KC3-C1 (N01715): PI -- PI3KC3-C1 -> PI3P -> (WIPI,ZFYVE1)
  C9orf72-mediated autophagy initiation (N01142): RAB1A -> (C9orf72+WDR41+SMCR8) -> ULK1_complex
  Autophagy-vesicle nucleation/elongation/maturation, LC3-II formation (N00156): LC3 -- ATG4 >> ATG7 >> ATG3 >> (ATG12+ATG5+ATG16L1) -> LC3-II
  KSHV vFLIP to autophagy-vesicle elongation (N00176): vFLIP -| ATG3
  Shigella IcsP to Autophagy-vesicle elongation (N01284): IcsP -| C3 == ATG16L
  Autophagy-vesicle nucleation/elongation/maturation, sequestosome-1-like receptor (N01716): Ubiquitinated_protein == (SQSTM1,NBR1,OPTN,CALCOCO2,TAX1BP1,WDFY3) == LC3-II
  Autophagy-vesicle nucleation/elongation/maturation, PACER-RUBCN-PI3KC3-C2 (N01718): RUBCNL -| RUBCN -| PI3KC3-C2
  Autophagy-vesicle nucleation/elongation/maturation, E3 ubiquitin-ligase Malin (N01719): (EPM2A+NHLRC1) -> (BECN1,PIK3C3,PIK3R4,ATG14,UVRAG)
  Autophagosome and lysosome fusion, trans-SNARE (N01720): (VAMP8,STX7) == SNAP29 == (STX17,YKT6)
  Autophagosome and lysosome fusion, tethering factor (N01721): RAB7 == (EPG5,PLEKHM1,BIRC6,HOPS,TECPR2) == LC3-II
  Autophagosome and lysosome fusion, tethering factor, GRASP55 (N01722): LAMP2 == GORASP2 == LC3-II

## Cross-references
  PATH: hsa04140
